Enzyme Inhibitors (part 1 of 9)
Homo sapiens, Comparative Toxicogenomics Database, MeSH D004791

Enzyme Inhibitors results in decreased activity of protein:
- SMURF1, SMURF2 (PMID 30587574)
- APEX1 (PMID 29541389)
- OGA (PMID 23301498)

Enzyme Inhibitors results in decreased phosphorylation of protein:
- MAPK1, MAPK3 (PMID 25825487)

Enzyme Inhibitors results in decreased susceptibility to protein:
- CSF1 (PMID 8193360)

Enzyme Inhibitors results in increased expression of protein:
- RHOA (PMID 30587574)

Interactions in context:
- [Enzyme Inhibitors results in decreased activity of OGA protein] which results in increased O-linked glycosylation of AAAS protein (PMID 23301498)
- [Enzyme Inhibitors results in decreased activity of OGA protein] which results in increased O-linked glycosylation of AAGAB protein (PMID 23301498)
- [Enzyme Inhibitors results in decreased activity of OGA protein] which results in increased O-linked glycosylation of AAK1 protein (PMID 23301498)
- [Enzyme Inhibitors results in decreased activity of OGA protein] which results in increased O-linked glycosylation of AAMP protein (PMID 23301498)
- [Enzyme Inhibitors results in decreased activity of OGA protein] which results in increased O-linked glycosylation of AARS1 protein (PMID 23301498)
- [Enzyme Inhibitors results in decreased activity of OGA protein] which results in increased O-linked glycosylation of AASDHPPT protein (PMID 23301498)
- [Enzyme Inhibitors results in decreased activity of OGA protein] which results in increased O-linked glycosylation of AATF protein (PMID 23301498)
- [Enzyme Inhibitors results in decreased activity of OGA protein] which results in increased O-linked glycosylation of ABCB7 protein (PMID 23301498)
- [Enzyme Inhibitors results in decreased activity of OGA protein] which results in increased O-linked glycosylation of ABCE1 protein (PMID 23301498)
- [Enzyme Inhibitors results in decreased activity of OGA protein] which results in increased O-linked glycosylation of ABCF1 protein (PMID 23301498)
- [Enzyme Inhibitors results in decreased activity of OGA protein] which results in increased O-linked glycosylation of ABLIM1 protein (PMID 23301498)
- [Enzyme Inhibitors results in decreased activity of OGA protein] which results in increased O-linked glycosylation of ACAT1 protein (PMID 23301498)
- [Enzyme Inhibitors results in decreased activity of OGA protein] which results in increased O-linked glycosylation of ACAT2 protein (PMID 23301498)
- [Enzyme Inhibitors results in decreased activity of OGA protein] which results in increased O-linked glycosylation of ACIN1 protein (PMID 23301498)
- [Enzyme Inhibitors results in decreased activity of OGA protein] which results in increased O-linked glycosylation of ACLY protein (PMID 23301498)
- [Enzyme Inhibitors results in decreased activity of OGA protein] which results in increased O-linked glycosylation of ACOT7 protein (PMID 23301498)
- [Enzyme Inhibitors results in decreased activity of OGA protein] which results in increased O-linked glycosylation of ACOT9 protein (PMID 23301498)
- [Enzyme Inhibitors results in decreased activity of OGA protein] which results in increased O-linked glycosylation of ACSBG2 protein (PMID 23301498)
- [Enzyme Inhibitors results in decreased activity of OGA protein] which results in increased O-linked glycosylation of ACSL4 protein (PMID 23301498)
- [Enzyme Inhibitors results in decreased activity of OGA protein] which results in increased O-linked glycosylation of ACTC1 protein (PMID 23301498)
- [Enzyme Inhibitors results in decreased activity of OGA protein] which results in increased O-linked glycosylation of ACTG1 protein (PMID 23301498)
- [Enzyme Inhibitors results in decreased activity of OGA protein] which results in increased O-linked glycosylation of ACTN1 protein (PMID 23301498)
- [Enzyme Inhibitors results in decreased activity of OGA protein] which results in increased O-linked glycosylation of ACTN4 protein (PMID 23301498)
- [Enzyme Inhibitors results in decreased activity of OGA protein] which results in increased O-linked glycosylation of ADAR protein (PMID 23301498)
- [Enzyme Inhibitors results in decreased activity of OGA protein] which results in increased O-linked glycosylation of ADAT2 protein (PMID 23301498)
- [Enzyme Inhibitors results in decreased activity of OGA protein] which results in increased O-linked glycosylation of ADD1 protein (PMID 23301498)
- [Enzyme Inhibitors results in decreased activity of OGA protein] which results in increased O-linked glycosylation of ADISSP protein (PMID 23301498)
- [Enzyme Inhibitors results in decreased activity of OGA protein] which results in increased O-linked glycosylation of ADK protein (PMID 23301498)
- [Enzyme Inhibitors results in decreased activity of OGA protein] which results in increased O-linked glycosylation of ADO protein (PMID 23301498)
- [Enzyme Inhibitors results in decreased activity of OGA protein] which results in increased O-linked glycosylation of ADRM1 protein (PMID 23301498)
- [Enzyme Inhibitors results in decreased activity of OGA protein] which results in increased O-linked glycosylation of ADSL protein (PMID 23301498)
- [Enzyme Inhibitors results in decreased activity of OGA protein] which results in increased O-linked glycosylation of ADSS2 protein (PMID 23301498)
- [Enzyme Inhibitors results in decreased activity of OGA protein] which results in increased O-linked glycosylation of AFDN protein (PMID 23301498)
- [Enzyme Inhibitors results in decreased activity of OGA protein] which results in increased O-linked glycosylation of AFG2A protein (PMID 23301498)
- [Enzyme Inhibitors results in decreased activity of OGA protein] which results in increased O-linked glycosylation of AFG2B protein (PMID 23301498)
- [Enzyme Inhibitors results in decreased activity of OGA protein] which results in increased O-linked glycosylation of AGFG1 protein (PMID 23301498)
- [Enzyme Inhibitors results in decreased activity of OGA protein] which results in increased O-linked glycosylation of AHCY protein (PMID 23301498)
- [Enzyme Inhibitors results in decreased activity of OGA protein] which results in increased O-linked glycosylation of AHNAK protein (PMID 23301498)
- [Enzyme Inhibitors results in decreased activity of OGA protein] which results in increased O-linked glycosylation of AHSG protein (PMID 23301498)
- [Enzyme Inhibitors results in decreased activity of OGA protein] which results in increased O-linked glycosylation of AIF1L protein (PMID 23301498)
- [Enzyme Inhibitors results in decreased activity of OGA protein] which results in increased O-linked glycosylation of AIMP2 protein (PMID 23301498)
- [Enzyme Inhibitors results in decreased activity of OGA protein] which results in increased O-linked glycosylation of AIP protein (PMID 23301498)
- [Enzyme Inhibitors results in decreased activity of OGA protein] which results in increased O-linked glycosylation of AK2 protein (PMID 23301498)
- [Enzyme Inhibitors results in decreased activity of OGA protein] which results in increased O-linked glycosylation of AKAP1 protein (PMID 23301498)
- [Enzyme Inhibitors results in decreased activity of OGA protein] which results in increased O-linked glycosylation of AKAP12 protein (PMID 23301498)
- [Enzyme Inhibitors results in decreased activity of OGA protein] which results in increased O-linked glycosylation of AKAP13 protein (PMID 23301498)
- [Enzyme Inhibitors results in decreased activity of OGA protein] which results in increased O-linked glycosylation of AKAP8 protein (PMID 23301498)
- [Enzyme Inhibitors results in decreased activity of OGA protein] which results in increased O-linked glycosylation of AKAP8L protein (PMID 23301498)
- [Enzyme Inhibitors results in decreased activity of OGA protein] which results in increased O-linked glycosylation of AKR1A1 protein (PMID 23301498)
- [Enzyme Inhibitors results in decreased activity of OGA protein] which results in increased O-linked glycosylation of AKR1B1 protein (PMID 23301498)
- [Enzyme Inhibitors results in decreased activity of OGA protein] which results in increased O-linked glycosylation of AKT1S1 protein (PMID 23301498)
- [Enzyme Inhibitors results in decreased activity of OGA protein] which results in increased O-linked glycosylation of ALB protein (PMID 23301498)
- [Enzyme Inhibitors results in decreased activity of OGA protein] which results in increased O-linked glycosylation of ALCAM protein (PMID 23301498)
- [Enzyme Inhibitors results in decreased activity of OGA protein] which results in increased O-linked glycosylation of ALDH16A1 protein (PMID 23301498)
- [Enzyme Inhibitors results in decreased activity of OGA protein] which results in increased O-linked glycosylation of ALDH18A1 protein (PMID 23301498)
- [Enzyme Inhibitors results in decreased activity of OGA protein] which results in increased O-linked glycosylation of ALDOA protein (PMID 23301498)
- [Enzyme Inhibitors results in decreased activity of OGA protein] which results in increased O-linked glycosylation of AMPD2 protein (PMID 23301498)
- [Enzyme Inhibitors results in decreased activity of OGA protein] which results in increased O-linked glycosylation of ANAPC16 protein (PMID 23301498)
- [Enzyme Inhibitors results in decreased activity of OGA protein] which results in increased O-linked glycosylation of ANAPC7 protein (PMID 23301498)
- [Enzyme Inhibitors results in decreased activity of OGA protein] which results in increased O-linked glycosylation of ANGEL2 protein (PMID 23301498)
- [Enzyme Inhibitors results in decreased activity of OGA protein] which results in increased O-linked glycosylation of ANKHD1 protein (PMID 23301498)
- [Enzyme Inhibitors results in decreased activity of OGA protein] which results in increased O-linked glycosylation of ANKRD17 protein (PMID 23301498)
- [Enzyme Inhibitors results in decreased activity of OGA protein] which results in increased O-linked glycosylation of ANKS1A protein (PMID 23301498)
- [Enzyme Inhibitors results in decreased activity of OGA protein] which results in increased O-linked glycosylation of ANLN protein (PMID 23301498)
- [Enzyme Inhibitors results in decreased activity of OGA protein] which results in increased O-linked glycosylation of ANP32B protein (PMID 23301498)
- [Enzyme Inhibitors results in decreased activity of OGA protein] which results in increased O-linked glycosylation of ANXA11 protein (PMID 23301498)
- [Enzyme Inhibitors results in decreased activity of OGA protein] which results in increased O-linked glycosylation of ANXA2 protein (PMID 23301498)
- [Enzyme Inhibitors results in decreased activity of OGA protein] which results in increased O-linked glycosylation of ANXA5 protein (PMID 23301498)
- [Enzyme Inhibitors results in decreased activity of APEX1 protein] which results in decreased expression of BIRC5 mRNA (PMID 29541389)
- [Enzyme Inhibitors results in decreased activity of APEX1 protein] which results in decreased expression of BIRC5 protein (PMID 29541389)
- [Enzyme Inhibitors results in decreased activity of APEX1 protein] which results in decreased expression of CCNB1 protein (PMID 29541389)
- [Enzyme Inhibitors results in decreased activity of APEX1 protein] which results in decreased expression of CDK1 protein (PMID 29541389)
- [Enzyme Inhibitors results in decreased activity of OGA protein] which results in increased O-linked glycosylation of APEX1 protein (PMID 23301498)
- [Enzyme Inhibitors results in decreased activity of OGA protein] which results in increased O-linked glycosylation of API5 protein (PMID 23301498)
- [Enzyme Inhibitors results in decreased activity of OGA protein] which results in increased O-linked glycosylation of APIP protein (PMID 23301498)
- [Enzyme Inhibitors results in decreased activity of OGA protein] which results in increased O-linked glycosylation of APOBEC3C protein (PMID 23301498)
- [Enzyme Inhibitors results in decreased activity of OGA protein] which results in increased O-linked glycosylation of AQR protein (PMID 23301498)
- [Enzyme Inhibitors results in decreased activity of OGA protein] which results in increased O-linked glycosylation of ARF1 protein (PMID 23301498)
- [Enzyme Inhibitors results in decreased activity of OGA protein] which results in increased O-linked glycosylation of ARFGAP1 protein (PMID 23301498)
- [Enzyme Inhibitors results in decreased activity of OGA protein] which results in increased O-linked glycosylation of ARFGAP3 protein (PMID 23301498)
- [Enzyme Inhibitors results in decreased activity of OGA protein] which results in increased O-linked glycosylation of ARHGEF7 protein (PMID 23301498)
- [Enzyme Inhibitors results in decreased activity of OGA protein] which results in increased O-linked glycosylation of ARID1A protein (PMID 23301498)
- [Enzyme Inhibitors results in decreased activity of OGA protein] which results in increased O-linked glycosylation of ARID1B protein (PMID 23301498)
- [Enzyme Inhibitors results in decreased activity of OGA protein] which results in increased O-linked glycosylation of ARK2N protein (PMID 23301498)
- [Enzyme Inhibitors results in decreased activity of OGA protein] which results in increased O-linked glycosylation of ARL1 protein (PMID 23301498)
- [Enzyme Inhibitors results in decreased activity of OGA protein] which results in increased O-linked glycosylation of ARL3 protein (PMID 23301498)
- [Enzyme Inhibitors results in decreased activity of OGA protein] which results in increased O-linked glycosylation of ARL6IP4 protein (PMID 23301498)
- [Enzyme Inhibitors results in decreased activity of OGA protein] which results in increased O-linked glycosylation of ARNT protein (PMID 23301498)
- [Enzyme Inhibitors results in decreased activity of OGA protein] which results in increased O-linked glycosylation of ARPC1A protein (PMID 23301498)
- [Enzyme Inhibitors results in decreased activity of OGA protein] which results in increased O-linked glycosylation of ARRB2 protein (PMID 23301498)
- [Enzyme Inhibitors results in decreased activity of OGA protein] which results in increased O-linked glycosylation of ASH2L protein (PMID 23301498)
- [Enzyme Inhibitors results in decreased activity of OGA protein] which results in increased O-linked glycosylation of ASNS protein (PMID 23301498)
- [Enzyme Inhibitors results in decreased activity of OGA protein] which results in increased O-linked glycosylation of ASPM protein (PMID 23301498)
- [Enzyme Inhibitors results in decreased activity of OGA protein] which results in increased O-linked glycosylation of ASPSCR1 protein (PMID 23301498)
- [Enzyme Inhibitors results in decreased activity of OGA protein] which results in increased O-linked glycosylation of ATAD3A protein (PMID 23301498)
- [Enzyme Inhibitors results in decreased activity of OGA protein] which results in increased O-linked glycosylation of ATF7 protein (PMID 23301498)
- [Enzyme Inhibitors results in decreased activity of OGA protein] which results in increased O-linked glycosylation of ATG3 protein (PMID 23301498)
- [Enzyme Inhibitors results in decreased activity of OGA protein] which results in increased O-linked glycosylation of ATG4B protein (PMID 23301498)
- [Enzyme Inhibitors results in decreased activity of OGA protein] which results in increased O-linked glycosylation of ATOX1 protein (PMID 23301498)
- [Enzyme Inhibitors results in decreased activity of OGA protein] which results in increased O-linked glycosylation of ATP1B3 protein (PMID 23301498)
- [Enzyme Inhibitors results in decreased activity of OGA protein] which results in increased O-linked glycosylation of ATP2A2 protein (PMID 23301498)
- [Enzyme Inhibitors results in decreased activity of OGA protein] which results in increased O-linked glycosylation of ATP5F1A protein (PMID 23301498)
- [Enzyme Inhibitors results in decreased activity of OGA protein] which results in increased O-linked glycosylation of ATP5F1B protein (PMID 23301498)
- [Enzyme Inhibitors results in decreased activity of OGA protein] which results in increased O-linked glycosylation of ATP5MF-PTCD1 protein (PMID 23301498)
- [Enzyme Inhibitors results in decreased activity of OGA protein] which results in increased O-linked glycosylation of ATP6V1A protein (PMID 23301498)
- [Enzyme Inhibitors results in decreased activity of OGA protein] which results in increased O-linked glycosylation of ATP6V1G1 protein (PMID 23301498)
- [Enzyme Inhibitors results in decreased activity of OGA protein] which results in increased O-linked glycosylation of ATPAF1 protein (PMID 23301498)
- [Enzyme Inhibitors results in decreased activity of OGA protein] which results in increased O-linked glycosylation of ATRIP protein (PMID 23301498)
- [Enzyme Inhibitors results in decreased activity of OGA protein] which results in increased O-linked glycosylation of ATXN10 protein (PMID 23301498)
- [Enzyme Inhibitors results in decreased activity of OGA protein] which results in increased O-linked glycosylation of ATXN2 protein (PMID 23301498)
- [Enzyme Inhibitors results in decreased activity of OGA protein] which results in increased O-linked glycosylation of ATXN2L protein (PMID 23301498)
- [Enzyme Inhibitors results in decreased activity of OGA protein] which results in increased O-linked glycosylation of AVEN protein (PMID 23301498)
- [Enzyme Inhibitors results in decreased activity of OGA protein] which results in increased O-linked glycosylation of BABAM1 protein (PMID 23301498)
- [Enzyme Inhibitors results in decreased activity of OGA protein] which results in increased O-linked glycosylation of BACC1 protein (PMID 23301498)
- [Enzyme Inhibitors results in decreased activity of OGA protein] which results in increased O-linked glycosylation of BAG1 protein (PMID 23301498)
- [Enzyme Inhibitors results in decreased activity of OGA protein] which results in increased O-linked glycosylation of BAG2 protein (PMID 23301498)
- [Enzyme Inhibitors results in decreased activity of OGA protein] which results in increased O-linked glycosylation of BAG3 protein (PMID 23301498)
- [Enzyme Inhibitors results in decreased activity of OGA protein] which results in increased O-linked glycosylation of BAG4 protein (PMID 23301498)
- [Enzyme Inhibitors results in decreased activity of OGA protein] which results in increased O-linked glycosylation of BAG5 protein (PMID 23301498)
- [Enzyme Inhibitors results in decreased activity of OGA protein] which results in increased O-linked glycosylation of BAG6 protein (PMID 23301498)
- [Enzyme Inhibitors results in decreased activity of OGA protein] which results in increased O-linked glycosylation of BAX protein (PMID 23301498)
- [Enzyme Inhibitors results in decreased activity of OGA protein] which results in increased O-linked glycosylation of BAZ1B protein (PMID 23301498)
- [Enzyme Inhibitors results in decreased activity of OGA protein] which results in increased O-linked glycosylation of BBX protein (PMID 23301498)
- [Enzyme Inhibitors results in decreased activity of OGA protein] which results in increased O-linked glycosylation of BCAS2 protein (PMID 23301498)
- [Enzyme Inhibitors results in decreased activity of OGA protein] which results in increased O-linked glycosylation of BCAT1 protein (PMID 23301498)
- [Enzyme Inhibitors results in decreased activity of OGA protein] which results in increased O-linked glycosylation of BCCIP protein (PMID 23301498)
- [Enzyme Inhibitors results in decreased activity of OGA protein] which results in increased O-linked glycosylation of BCLAF1 protein (PMID 23301498)
- [Enzyme Inhibitors results in decreased activity of OGA protein] which results in increased O-linked glycosylation of BEND3 protein (PMID 23301498)
- [Enzyme Inhibitors results in decreased activity of OGA protein] which results in increased O-linked glycosylation of BID protein (PMID 23301498)
- [Enzyme Inhibitors results in decreased activity of OGA protein] which results in increased O-linked glycosylation of BKGD protein (PMID 23301498)
- [Enzyme Inhibitors results in decreased activity of OGA protein] which results in increased O-linked glycosylation of BLOC1S3 protein (PMID 23301498)
- [Enzyme Inhibitors results in decreased activity of OGA protein] which results in increased O-linked glycosylation of BLOC1S6 protein (PMID 23301498)
- [Enzyme Inhibitors results in decreased activity of OGA protein] which results in increased O-linked glycosylation of BLVRA protein (PMID 23301498)
- [Enzyme Inhibitors results in decreased activity of OGA protein] which results in increased O-linked glycosylation of BMS1 protein (PMID 23301498)
- [Enzyme Inhibitors results in decreased activity of OGA protein] which results in increased O-linked glycosylation of BOD1L protein (PMID 23301498)
- [Enzyme Inhibitors results in decreased activity of OGA protein] which results in increased O-linked glycosylation of BOLA1 protein (PMID 23301498)
- [Enzyme Inhibitors results in decreased activity of OGA protein] which results in increased O-linked glycosylation of BOLA2 protein (PMID 23301498)
- [Enzyme Inhibitors results in decreased activity of OGA protein] which results in increased O-linked glycosylation of BOP1 protein (PMID 23301498)
- [Enzyme Inhibitors results in decreased activity of OGA protein] which results in increased O-linked glycosylation of BORCS6 protein (PMID 23301498)
- [Enzyme Inhibitors results in decreased activity of OGA protein] which results in increased O-linked glycosylation of BPNT1 protein (PMID 23301498)
- [Enzyme Inhibitors results in decreased activity of OGA protein] which results in increased O-linked glycosylation of BRD1 protein (PMID 23301498)
- [Enzyme Inhibitors results in decreased activity of OGA protein] which results in increased O-linked glycosylation of BRD4 protein (PMID 23301498)
- [Enzyme Inhibitors results in decreased activity of OGA protein] which results in increased O-linked glycosylation of BRIX1 protein (PMID 23301498)
- [Enzyme Inhibitors results in decreased activity of OGA protein] which results in increased O-linked glycosylation of BSDC1 protein (PMID 23301498)
- [Enzyme Inhibitors results in decreased activity of OGA protein] which results in increased O-linked glycosylation of BSG protein (PMID 23301498)
- [Enzyme Inhibitors results in decreased activity of OGA protein] which results in increased O-linked glycosylation of BTF3 protein (PMID 23301498)
- [Enzyme Inhibitors results in decreased activity of OGA protein] which results in increased O-linked glycosylation of BZW2 protein (PMID 23301498)
- [Enzyme Inhibitors results in decreased activity of OGA protein] which results in increased O-linked glycosylation of C11ORF58 protein (PMID 23301498)
- [Enzyme Inhibitors results in decreased activity of OGA protein] which results in increased O-linked glycosylation of C12ORF43 protein (PMID 23301498)
- [Enzyme Inhibitors results in decreased activity of OGA protein] which results in increased O-linked glycosylation of C17ORF75 protein (PMID 23301498)
- [Enzyme Inhibitors results in decreased activity of OGA protein] which results in increased O-linked glycosylation of C1ORF122 protein (PMID 23301498)
- [Enzyme Inhibitors results in decreased activity of OGA protein] which results in increased O-linked glycosylation of C1ORF174 protein (PMID 23301498)
- [Enzyme Inhibitors results in decreased activity of OGA protein] which results in increased O-linked glycosylation of C1ORF226 protein (PMID 23301498)
- [Enzyme Inhibitors results in decreased activity of OGA protein] which results in increased O-linked glycosylation of C1ORF35 protein (PMID 23301498)
- [Enzyme Inhibitors results in decreased activity of OGA protein] which results in increased O-linked glycosylation of C1ORF52 protein (PMID 23301498)
- [Enzyme Inhibitors results in decreased activity of OGA protein] which results in increased O-linked glycosylation of C1QBP protein (PMID 23301498)
- [Enzyme Inhibitors results in decreased activity of OGA protein] which results in increased O-linked glycosylation of C5ORF24 protein (PMID 23301498)
- [Enzyme Inhibitors results in decreased activity of OGA protein] which results in increased O-linked glycosylation of C8ORF33 protein (PMID 23301498)
- [Enzyme Inhibitors results in decreased activity of OGA protein] which results in increased O-linked glycosylation of CA2 protein (PMID 23301498)
- [Enzyme Inhibitors results in decreased activity of OGA protein] which results in increased O-linked glycosylation of CACYBP protein (PMID 23301498)
- [Enzyme Inhibitors results in decreased activity of OGA protein] which results in increased O-linked glycosylation of CAD protein (PMID 23301498)
- [Enzyme Inhibitors results in decreased activity of OGA protein] which results in increased O-linked glycosylation of CALD1 protein (PMID 23301498)
- [Enzyme Inhibitors results in decreased activity of OGA protein] which results in increased O-linked glycosylation of CALR protein (PMID 23301498)
- [Enzyme Inhibitors results in decreased activity of OGA protein] which results in increased O-linked glycosylation of CALU protein (PMID 23301498)
- [Enzyme Inhibitors results in decreased activity of OGA protein] which results in increased O-linked glycosylation of CAMK1 protein (PMID 23301498)
- [Enzyme Inhibitors results in decreased activity of OGA protein] which results in increased O-linked glycosylation of CAMK2D protein (PMID 23301498)
- [Enzyme Inhibitors results in decreased activity of OGA protein] which results in increased O-linked glycosylation of CAND1 protein (PMID 23301498)
- [Enzyme Inhibitors results in decreased activity of OGA protein] which results in increased O-linked glycosylation of CANX protein (PMID 23301498)
- [Enzyme Inhibitors results in decreased activity of OGA protein] which results in increased O-linked glycosylation of CAP1 protein (PMID 23301498)
- [Enzyme Inhibitors results in decreased activity of OGA protein] which results in increased O-linked glycosylation of CAPRIN1 protein (PMID 23301498)
- [Enzyme Inhibitors results in decreased activity of OGA protein] which results in increased O-linked glycosylation of CAPZB protein (PMID 23301498)
- [Enzyme Inhibitors results in decreased activity of OGA protein] which results in increased O-linked glycosylation of CARHSP1 protein (PMID 23301498)
- [Enzyme Inhibitors results in decreased activity of OGA protein] which results in increased O-linked glycosylation of CARM1 protein (PMID 23301498)
- [Enzyme Inhibitors results in decreased activity of OGA protein] which results in increased O-linked glycosylation of CARS1 protein (PMID 23301498)
- [Enzyme Inhibitors results in decreased activity of OGA protein] which results in increased O-linked glycosylation of CASP3 protein (PMID 23301498)
- [Enzyme Inhibitors results in decreased activity of OGA protein] which results in increased O-linked glycosylation of CAST protein (PMID 23301498)
- [Enzyme Inhibitors results in decreased activity of OGA protein] which results in increased O-linked glycosylation of CBL protein (PMID 23301498)
- [Enzyme Inhibitors results in decreased activity of OGA protein] which results in increased O-linked glycosylation of CBLL1 protein (PMID 23301498)
- [Enzyme Inhibitors results in decreased activity of OGA protein] which results in increased O-linked glycosylation of CBS protein (PMID 23301498)
- [Enzyme Inhibitors results in decreased activity of OGA protein] which results in increased O-linked glycosylation of CBX3 protein (PMID 23301498)
- [Enzyme Inhibitors results in decreased activity of OGA protein] which results in increased O-linked glycosylation of CBX4 protein (PMID 23301498)
- [Enzyme Inhibitors results in decreased activity of OGA protein] which results in increased O-linked glycosylation of CBX5 protein (PMID 23301498)
- [Enzyme Inhibitors results in decreased activity of OGA protein] which results in increased O-linked glycosylation of CC2D1A protein (PMID 23301498)
- [Enzyme Inhibitors results in decreased activity of OGA protein] which results in increased O-linked glycosylation of CCAR1 protein (PMID 23301498)
- [Enzyme Inhibitors results in decreased activity of OGA protein] which results in increased O-linked glycosylation of CCAR2 protein (PMID 23301498)
- [Enzyme Inhibitors results in decreased activity of OGA protein] which results in increased O-linked glycosylation of CCDC117 protein (PMID 23301498)
- [Enzyme Inhibitors results in decreased activity of OGA protein] which results in increased O-linked glycosylation of CCDC50 protein (PMID 23301498)
